Relations of Homo sapiens 3-hydroxypropanoyl-CoA(4-) in HumanCyc, through Pathway Commons
Pathway Commons derived these pairs by rule from the database's reactions. Any PMIDs belong to those reactions, and may not test the pair.

3-hydroxypropanoyl-CoA(4-) is used to produce 3-hydroxypropionate [PMID 8188708, 8824301, 10989434]; coenzyme A(4-) [PMID 8188708, 8824301, 10989434].